5-Methyl-H4SPT
KEGG compound C18799
Also called: 5-Methyl-tetrahydrosarcinapterin; 5-Methyltetrahydrosarcinapterin; N5-Methyl-tetrahydrosarcinapterin

[Properties]
* Formula: C36H54N7O19P
* Exact mass: 919.3212
* Mol weight: 919.8232

[Reactions]
* Acetyl-CoA + Tetrahydrosarcinapterin <=> CoA + 5-Methyl-H4SPT + CO (R10219)
* Methyl-Co(III) corrinoid protein + Tetrahydrosarcinapterin <=> Co(I) corrinoid protein + 5-Methyl-H4SPT (R10385, EC 2.1.1.245)
* 5-Methyl-H4SPT + Coenzyme M + 2 Sodium cation(side 1) <=> Tetrahydrosarcinapterin + 2-(Methylthio)ethanesulfonate + 2 Sodium cation(side 2) (R12291, EC 7.2.1.4)

[Pathways]
* Methane metabolism (map00680)
* Metabolic pathways (map01100)
* Microbial metabolism in diverse environments (map01120)
* Carbon metabolism (map01200)

[Cross-references]
* PubChem: 124489473
* ChEBI: 64289
